Organism: Homo sapiens

Receptors in cell-cell communication lists:
PDGFRB (Platelet-derived growth factor receptor beta): listed by Cellinker (via LIANA)

Ligand: SH2B3
Protein name: SH2B adapter protein 3